Pathway: L-leucine biosynthesis
Organism: Synechococcus sp. (strain JA-2-3B'a(2-13)) (Cyanobacteria bacterium Yellowstone B-Prime)

Class: Amino-acid biosynthesis

Sub-pathway: L-leucine from 3-methyl-2-oxobutanoate
Step 2 of 4: 3-isopropylmalate dehydratase large subunit, gene leuC (CYB_0327), UniProt Q2JPG2, EC 4.2.1.33
  (2R,3S)-3-isopropylmalate = (2S)-2-isopropylmalate [RHEA:32287]
  Cofactors: [4Fe-4S] cluster
  Evidence for the pathway: by sequence model
Step 3 of 4: 3-isopropylmalate dehydrogenase, gene leuB (CYB_1631), UniProt Q2JL30, EC 1.1.1.85
  (2R,3S)-3-isopropylmalate + NAD(+) = 4-methyl-2-oxopentanoate + CO2 + NADH [RHEA:32271]
  Cofactors: Mg(2+), Mn(2+)
  Location: Cytoplasm
  Function: Catalyzes the oxidation of 3-carboxy-2-hydroxy-4-methylpentanoate (3-isopropylmalate) to 3-carboxy-4-methyl-2-oxopentanoate. The product decarboxylates to 4-methyl-2 oxopentanoate.
  Evidence for the pathway: by sequence model
